PARP4
Organism: Homo sapiens

Complexes listed under this subunit:
1. PARP4 x3 [PDB; PDB:8sx2, PDB:8sx1, PDB:8swz, PDB:8swy]
2. MVP x2, PARP4 x2 [PDB, hu.MAP2, hu.MAP3; PDB:9bw6, PDB:9bw7]
3. Vault ribonucleoprotein complex: MVP, TEP1, PARP4 [ComplexPortal; PMID 10864046, 38612882, 37692527, 14755292, 33572350]